Recent Advancements in Antifibrotic Therapies for Regression of Liver Fibrosis
Recent Advancements in Antifibrotic Therapies for Regression of Liver Fibrosis. Anshika Jangra, et al. Cells. 2022 May;11(9):1500. PMC9104939, F6

The role of various miRNA families in liver fibrosis: Liver cells take and release exosomal microRNAs (miRNAs). Their role in liver fibrosis: Extracellular vesicles (EVs) derived from adipose tissue, HSCs, and neutrophils containing miR-155, -214, and -223, respectively, are taken up by liver cells, leading to increased insulin resistance by suppressing PPARγ. miR-214 in HSCs is shuttled by EVs to hepatocytes, resulting in inhibition of CCN2/Ccn2. Under a high-fat diet and alcohol consumption, miR-223 is elevated in hepatocytes, and attenuates NASH progression by targeting Cxcl10 and Taz. The miR-29 and miR-15 families regulate hepatic fibrosis in the following ways: (1) miR-29a targets AKT3 and PI3K, which helps to induce cell apoptosis through the caspase-9 cascade pathway; (2) PDGF and IGF receptors suppress the overall effect of the PI3K/AKT signaling pathway; (3) miR-16 targets HGF and SMAD7, and blocks the TGF-β/Smad signaling pathway; (4) miR-192 downregulates cyclin M1 and inhibits cell proliferation; (5) miR-1 promotes endothelial inflammation.

Automatic matches of the figure's words to Homo sapiens gene names (unchecked): IGF1, IGF1R, MIR29A, AKT3, CCN2, TLR4, TLR9, TGFBR1, BCL2, TGFBR2, SMAD2, SMAD3
